ModelSEED model template for fungi. Each reaction is followed by the functional roles that bring it into a model.

H2O + Glycine + 2 Cytochrome c3+ <=> NH3 + Glyoxalate + 2 Cytochrome c2+ (rxn00267; conditional)
Glyoxalate + L-Serine <=> Glycine + Hydroxypyruvate (rxn00424; conditional)
Pyruvate + L-Serine <=> L-Alanine + Hydroxypyruvate (rxn00422; conditional)
  requires: L-alanine:glyoxylate aminotransferase (EC 2.6.1.44) AND Serine--pyruvate aminotransferase (EC 2.6.1.51)
NAD + Glycerate <=> NADH + H+ + Hydroxypyruvate (rxn01011; conditional)
  requires: Hydroxypyruvate reductase, putative (EC 1.1.1.81) OR Hydroxypyruvate reductase (EC 1.1.1.81) OR glyoxylate reductase (EC 1.1.1.26) OR glycerate dehydrogenase (EC 1.1.1.29) OR hydroxypyruvate reductase (EC 1.1.1.81)
NADP + Glycerate <=> NADPH + H+ + Hydroxypyruvate (rxn01013; conditional)
  requires: Hydroxypyruvate reductase, putative (EC 1.1.1.81) OR Hydroxypyruvate reductase (EC 1.1.1.81) OR glyoxylate reductase (NADP+) (EC 1.1.1.79) OR hydroxypyruvate reductase (EC 1.1.1.81)
H2O + O2 + Glycine => NH3 + H2O2 + Glyoxalate (rxn00269; conditional)
  requires: Glycine oxidase ThiO (EC 1.4.3.19)
2-Oxoglutarate + Glycine <=> L-Glutamate + Glyoxalate (rxn00275; conditional)
L-Glutamate + L-Aspartate4-semialdehyde <=> 2-Oxoglutarate + L-2,4-Diaminobutyrate (rxn04786; conditional)
2-Oxoglutarate + phosphoserine <=> L-Glutamate + 3-Phosphonooxypyruvate (rxn02914; conditional)
  requires: Phosphoserine aminotransferase (EC 2.6.1.52) OR Phosphoserine aminotransferase, putative (EC 2.6.1.52)
NAD + 3-Phosphoglycerate <=> NADH + H+ + 3-Phosphonooxypyruvate (rxn01101; conditional)
  requires: D-3-phosphoglycerate dehydrogenase (EC 1.1.1.95) OR phosphoglycerate dehydrogenase (EC 1.1.1.95)
S-Adenosyl-L-methionine + Glycine <=> S-Adenosyl-homocysteine + H+ + Sarcosine (rxn00270; conditional)
H2O + O2 + Sarcosine => H2O2 + Glycine + Formaldehyde (rxn00433; conditional)
  requires: Sarcosine oxidase beta subunit (EC 1.5.3.1) AND Sarcosine oxidase alpha subunit (EC 1.5.3.1)
Acetyl-CoA + Glycine <=> CoA + L-2-Amino-acetoacetate (rxn00274; conditional)
  requires: 2-amino-3-ketobutyrate coenzyme A ligase (EC 2.3.1.29)
NAD + L-Threonine <=> NADH + H+ + L-2-Amino-acetoacetate (rxn01068; conditional)
  requires: L-threonine 3-dehydrogenase (EC 1.1.1.103)
ATP + L-Aspartate <=> ADP + 4-Phospho-L-aspartate (rxn00337; conditional)
  requires: Aspartokinase (EC 2.7.2.4)
NADPH + H+ + 4-Phospho-L-aspartate => NADP + Phosphate + L-Aspartate4-semialdehyde (rxn01643; conditional)
  requires: Aspartate-semialdehyde dehydrogenase (EC 1.2.1.11) OR aspartate-semialdehyde dehydrogenase (EC 1.2.1.11)
Glycine + L-Arginine <=> Ornithine + Glycocyamine (rxn00404; conditional)
H2O + phosphoserine => Phosphate + L-Serine (rxn00420; conditional)
  requires: Phosphoserine phosphatase rsbX (EC 3.1.3.3) OR Phosphoserine phosphatase (EC 3.1.3.3)
L-Serine => NH3 + Pyruvate (rxn00165; conditional)
  requires: L-serine dehydratase 1 (EC 4.3.1.17) OR L-serine dehydratase (EC 4.3.1.17) OR (L-serine dehydratase, beta subunit (EC 4.3.1.17) AND L-serine dehydratase, alpha subunit (EC 4.3.1.17))
Glycine + H+ + Succinyl-CoA => CoA + CO2 + 5-Aminolevulinate (rxn00599; conditional)
  requires: 5-aminolevulinate synthase (EC 2.3.1.37)
H2O + Cystathionine => NH3 + L-Cysteine + 2-Oxobutyrate (rxn00742; conditional)
  requires: Cystathionine gamma-lyase (EC 4.4.1.1)
L-Serine + H+ + H2S <=> H2O + L-Cysteine (rxn05909; conditional)
  requires: cystathionine beta-synthase (EC 4.2.1.22)
O2 + Choline => H2O2 + Betaine aldehyde (rxn00752; conditional)
  requires: choline oxidase (EC 1.1.3.17)
H2O + NAD + Betaine aldehyde => NADH + 2 H+ + BET (rxn01867; conditional)
  requires: Betaine aldehyde dehydrogenase (EC 1.2.1.8)
Homocysteine + BET => L-Methionine + Dimethylglycine (rxn02028; conditional)
  requires: Betaine--homocysteine S-methyltransferase (EC 2.1.1.5)
H2O + Creatine <=> Urea + Sarcosine (rxn01142; conditional)
ATP + L-Homoserine <=> ADP + H+ + O-Phospho-L-homoserine (rxn01300; conditional)
  requires: Homoserine kinase (EC 2.7.1.39)
H2O + O-Phospho-L-homoserine => Phosphate + L-Threonine (rxn01069; conditional)
  requires: Threonine synthase (EC 4.2.3.1)
L-Threonine <=> Glycine + Acetaldehyde (rxn00541; conditional)
  requires: Low-specificity L-threonine aldolase (EC 4.1.2.5)
L-Allothreonine <=> Glycine + Acetaldehyde (rxn04142; conditional)
NAD + L-Homoserine <=> NADH + H+ + L-Aspartate4-semialdehyde (rxn01301; conditional)
  requires: Homoserine dehydrogenase (EC 1.1.1.3) OR homoserine dehydrogenase (EC 1.1.1.3)
NADP + L-Homoserine <=> NADPH + H+ + L-Aspartate4-semialdehyde (rxn01302; conditional)
  requires: Homoserine dehydrogenase (EC 1.1.1.3) OR homoserine dehydrogenase (EC 1.1.1.3)
S-Adenosyl-L-methionine + Glycocyamine <=> S-Adenosyl-homocysteine + H+ + Creatine (rxn01373; conditional)
ATP + D-Lombricine <=> ADP + H+ + N-Phospho-D-lombricine (rxn02620; conditional)
NAD + 1-Aminopropan-2-ol <=> NADH + H+ + Aminoacetone (rxn02667; conditional)
  requires: (R)-aminopropanol dehydrogenase (EC 1.1.1.75)
H2O + O2 + Aminoacetone => NH3 + H2O2 + 2-Oxopropanal (rxn01833; conditional)
  requires: Amiloride-sensitive amine oxidase [copper-containing] precursor (EC 1.4.3.21) OR Monoamine oxidase (1.4.3.4) OR monoamine oxidase (EC 1.4.3.4)
N-gamma-Acetyldiaminobutyrate <=> H2O + Ectoine (rxn04788; conditional)
Acetyl-CoA + L-2,4-Diaminobutyrate <=> CoA + H+ + N-gamma-Acetyldiaminobutyrate (rxn04787; conditional)
NAD + Choline <=> NADH + H+ + Betaine aldehyde (rxn10770; conditional)
  requires: Choline dehydrogenase (EC 1.1.99.1) OR alcohol dehydrogenase (EC 1.1.1.1)
H2O + NADP + Betaine aldehyde => NADPH + 2 H+ + BET (rxn01868; conditional)
  requires: Betaine aldehyde dehydrogenase (EC 1.2.1.8)
NADP + Choline <=> NADPH + H+ + Betaine aldehyde (rxn12191; conditional)
  requires: alcohol dehydrogenase (EC 1.1.1.1)
H2O + O2 + Betaine aldehyde <=> H2O2 + H+ + BET (rxn11743; conditional)
  requires: choline oxidase (EC 1.1.3.17)
D-Serine => NH3 + Pyruvate (rxn00166; conditional)
  requires: D-serine dehydratase (EC 4.3.1.18) OR D-serine ammonia-lyase (EC 4.3.1.18)
L-Serine <=> D-Serine (rxn00425; conditional)
H2O + Glycine + 5-10-Methylenetetrahydrofolate <=> L-Serine + Tetrahydrofolate (rxn00692; conditional)
  requires: Serine hydroxymethyltransferase (EC 2.1.2.1)
Tetrahydrofolate + S-Aminomethyldihydrolipoylprotein => NH3 + 5-10-Methylenetetrahydrofolate + Dihydrolipolprotein (rxn06600; conditional)
  requires: Glycine cleavage system H protein AND Aminomethyltransferase (glycine cleavage system T protein) (EC 2.1.2.10)
NAD + Dihydrolipolprotein <=> NADH + H+ + Lipoylprotein (rxn06493; conditional)
  requires: (Glycine dehydrogenase [decarboxylating] (glycine cleavage system P2 protein) (EC 1.4.4.2) AND Glycine dehydrogenase [decarboxylating] (glycine cleavage system P1 protein) (EC 1.4.4.2) AND Glycine cleavage system H protein) OR (Glycine dehydrogenase [decarboxylating] (glycine cleavage system P protein) (EC 1.4.4.2) AND Glycine cleavage system H protein) OR Dihydrolipoamide dehydrogenase (EC 1.8.1.4)
Glycine + H+ + Lipoylprotein => CO2 + S-Aminomethyldihydrolipoylprotein (rxn06377; conditional)
  requires: Glycine dehydrogenase [decarboxylating] (glycine cleavage system P protein) (EC 1.4.4.2) OR Glycine dehydrogenase [decarboxylating] (glycine cleavage system P2 protein) (EC 1.4.4.2) OR Glycine dehydrogenase [decarboxylating] (glycine cleavage system P1 protein) (EC 1.4.4.2)
L-Threonine => NH3 + 2-Oxobutyrate (rxn00737; conditional)
  requires: Threonine dehydratase, catabolic (EC 4.3.1.19) OR Threonine dehydratase biosynthetic (EC 4.3.1.19) OR Threonine dehydratase (EC 4.3.1.19) OR L-serine dehydratase 1 (EC 4.3.1.17)
H2O + 3-Phosphoglycerate <=> Phosphate + Glycerate (rxn01099; conditional)
ATP + Glycerate <=> ADP + H+ + 3-Phosphoglycerate (rxn01102; conditional)
  requires: D-glycerate 2-kinase (EC 2.7.1.-) OR Glycerate kinase (EC 2.7.1.31)
2-Phospho-D-glycerate <=> 3-Phosphoglycerate (rxn01106; conditional)
  requires: Phosphoglycerate mutase (EC 5.4.2.1) OR 2,3-bisphosphoglycerate-independent phosphoglycerate mutase, archaeal type (EC 5.4.2.1) OR 2,3-bisphosphoglycerate-independent phosphoglycerate mutase (EC 5.4.2.1)
H+ + L-2,4-Diaminobutyrate <=> CO2 + 1,3-Propanediamine (rxn07465; conditional)
O2 + 2-Oxoglutarate + Ectoine <=> CO2 + Succinate + 5-Hydroxyectoine (rxn07840; conditional)
ATP + Glycerate <=> ADP + H+ + 2-Phospho-D-glycerate (rxn08647; conditional)

These steps belong to the pathway Glycine, serine and threonine metabolism.